Organism: Homo sapiens

Receptors in cell-cell communication lists:
1. TSPAN13 (Tetraspanin-13): listed by Cellinker (via LIANA), NicheNet v2

Ligand: TSPAN5
Protein name: Tetraspanin-5